# SEW2871
Type: synthetic organic

Targets:
1. S1P1 receptor [S1PR1] (agonist; pKi 5.5-7.7; human; PMID 14732717)
2. S1P1 receptor [S1PR1] (agonist, selective; pEC50 7.5-7.9; human; PMID 18708635, 14732717)
3. S1P1 receptor [S1pr1] (agonist, selective; pEC50 7.7; mouse; PMID 14732717)